Ester synthesis pathway: During yeast metabolism, fermentable sugars and lipids are converted into acetyl-CoA and nitrogen metabolism induces the formation of fusel alcohols
Beer Molecules and Its Sensory and Biological Properties: A Review. Bruno Vieira Humia, et al. Molecules. 2019 Apr;24(8):1568. PMC6515478, F1

Ester synthesis pathway: During yeast metabolism, fermentable sugars and lipids are converted into acetyl-CoA and nitrogen metabolism induces the formation of fusel alcohols. These compounds are further used to produce ester molecules by the catalytic activity of the enzyme ester synthase. The picture was adapted from Verstrepen et al. (b) [].
